MRPL28: innate immunity interactions
Curated in InnateDB. Organism: Homo sapiens.

APP interacts with MRPL28 (physical association). protein array, PMID 21832049